The FadL Outer Membrane Protein (FadL) Family (TC 1.B.9)

Transporter Classification Database family. Class 1: Channels/Pores; subclass 1.B: β-Barrel Porins. Superfamily: Outer Membrane Pore-forming Protein I (OMPP-I) Superfamily.

The FadL family includes several distantly related proteins, all probably outer membrane proteins, sequenced from E. coli, Haemophilus influenzae, Pseudomonas putida, Moraxella catarrhalis and Chlorobium limicola. The E. coli FadL protein functions in long chain fatty acid transport across the outer membrane. Residues involved in fatty acid binding and transport have been distinguished and identified. The XylN and TodX proteins of P. putida are encoded on TOL (toluene-degradation) plasmids and are concerned with transport of aromatic compounds such as toluene, m-xylene and benzyl alcohol. Other homologues are not characterized functionally.However a novel FadL homolog, PadL, involved in the biodegradation of the representative polycyclic aromatic hydrocarbons (PAHs) such as phenanthrene in Novosphingobium pentaromativorans US6-1 has been characterized (Meng et al. 2025). This bacterium is an efficient PAH-degrading bacterium. PadL facilitates the cross-OM transport of phenanthrene, thus upregulating the expression of the gene ahdA1e that is critical to PAH catabolism. Hydrophobic amino acid residues in the substrate binding pockets of PadL are essential for the binding of PAHs, such as phenanthrene and benzo[a]pyrene. PadL homologs commonly exist in most of the PAH-degrading species from Sphingomonas and Novosphingobium (Meng et al. 2025).

Proteins of the FadL family are of about 450 amino acyl residues in length. They exhibit a single N-terminal hydrophobic sequence that may serve as the cleavable membrane-targeting signal sequence. The remainder of the proteins exhibit a preponderance of β-structure which forms β-barrels as do other bacterial porins. However, in contrast to most structurally characterized porins, FadL is monomeric.

The 3-dimensional structure of FadL has been solved at 2.6 Å resolution (van den Berg et al., 2004). It forms a monomeric 14-stranded β-barrel that is occluded by a central hatch domain. The hydrophobic compounds probably bind to multiple sites in the FadL channel and use a transport mechanism that involves spontaneous conformational changes in the hatch region.

Hearn et al., 2009 presented an example of a lateral diffusion mechanism for the uptake of hydrophobic substrates by the Escherichia coli FadL. A FadL mutant, in which a lateral opening in the barrel wall was constricted, but otherwise unalterred, did not transport substrates. A crystal structure of FadL from Pseudomonas aeruginosa showed that the opening in the wall of the beta-barrel is conserved and delineates a long, hydrophobic tunnel that can mediate substrate passage from the extracellular environment, through the polar lipopolysaccharide layer. By means of the lateral opening in the barrel wall, substrates can pass into the lipid bilayer from where they can diffuse into the periplasm (Hearn et al., 2009).

Regular phospholipid bilayers do not pose efficient barriers for the transport of hydrophobic molecules. The outer membrane (OM) surrounding Gram-negative bacteria is a nontypical, asymmetric bilayer with an outer layer of lipopolysaccharide (LPS). The sugar molecules of the LPS layer prevent spontaneous diffusion of hydrophobic molecules across the OM. As regular OM channels such as porins do not allow passage of hydrophobic molecules, specialized OM transport proteins are required for their uptake. Such proteins, exemplified by channels of the FadL family, transport their substrates according to a lateral diffusion mechanism. Substrates diffuse from the lumen of the β-barrel laterally into the OM, through a stable opening in the wall of the barrel. In this way, the lipopolysaccharide barrier is bypassed, and, by depositing the substrates into the OM, a driving force for uptake is provided. Lateral diffusion through protein channel walls also occurs in alpha-helical inner membrane proteins, and could represent a widespread mechanism for proteins that transport and interact with hydrophobic substrates (van den Berg, 2010) .

The generalized transport reaction catalyzed by FadL family proteins is:

Hydrophobic compound (out) hydrophobic compound (periplasm)